Mechanism by which mesenchymal stem cells-derived exosomes (MSCs-Exos) promotes axonal growth and neuronal regeneration
The Role of Exosomes from Mesenchymal Stem Cells in Spinal Cord Injury: A Systematic Review. Haoyu Wang, et al. Int J Stem Cells. 2024;17(3). PMC11361850, F6

The mechanism by which mesenchymal stem cells-derived exosomes (MSCs-Exos) promotes axonal growth and neuronal regeneration. MSCs-Exos can promote axonal growth by promoting M2 macrophage polarization by inhibiting the NF-κb/NLRP3 signaling pathway. MSCs-Exos with miR-199a-3p/145-5p can target Cblb/Cbl mRNAs to inhibit the NGF/TrkA pathway to promote axonal growth. Human placenta (HP)-MSCs-Exos can promote neuronal regeneration by activating the MEK/ERK/CREB signaling pathway. MSCs-Exos could attenuate R-Smad 6 expression to promote neuronal regeneration by carrying TGFβ. MSCs-Exos with miR-let-7a-5p downregulated SMAD2 expression by inhibiting HMGA2 to promote neuronal regeneration

Automatic matches of the figure's words to Homo sapiens gene names (unchecked): NLRP3, CBLB, CBL, NGF, HMGA2, SMAD2
